O-(Chloroacetylcarbamoyl)fumagillol
Rattus norvegicus, Comparative Toxicogenomics Database, MeSH D000077609

Interactions in context:
- O-(Chloroacetylcarbamoyl)fumagillol inhibits the reaction [Diethylnitrosamine results in increased activity of [NFKB1 protein binds to RELA protein]] (PMID 16061884)
- O-(Chloroacetylcarbamoyl)fumagillol inhibits the reaction [Diethylnitrosamine results in increased activity of NOS2 protein] (PMID 16061884)
- O-(Chloroacetylcarbamoyl)fumagillol inhibits the reaction [[Diethylnitrosamine co-treated with 2-Acetylaminofluorene] results in increased expression of and results in increased activity of SOD2 protein] (PMID 17761372)

Effects on cell and tissue processes:
- O-(Chloroacetylcarbamoyl)fumagillol inhibits the reaction [Diethylnitrosamine results in increased membrane lipid catabolic process], in Liver (PMID 16061884)
